MNXR104841: L-threonine/glycine reversible exchange

Reaction: L-threonine [side 1] + glycine [side 2] = L-threonine [side 2] + glycine [side 1]
Mass and charge balanced. Transport between compartments.
Compounds:
- L-threonine (MNXM142; chebi:57926), C4H9NO3, charge 0, SMILES C[C@@H](O)[C@H]([NH3+])C(=O)[O-]
- glycine (MNXM29; chebi:57305), C2H5NO2, charge 0, SMILES [NH3+]CC(=O)[O-]

The same reaction in each source database:
- BiGG THRGLYexR (L-threonine/glycine reversible exchange): L-Threonine [cytosol] + Glycine [extracellular] = Glycine [cytosol] + L-Threonine [extracellular]
- VMH THRGLYexR: Glycine [cytosol] + L-threonine [extracellular] => Glycine [extracellular] + L-threonine [cytosol]
